Pathway figure: Schematic diagram of cellular respiration
Paper: Mathematical Modeling of Energy Consumption in the Acute Inflammatory Response. Ivan Ramirez-Zuniga, et al. J Theor Biol. 2019 Jan 7;460:101-114. PMC6690200, F2

Caption: Schematic diagram of cellular respiration. One molecule of glucose is metabolized into two molecules of pyruvate. In the presence of oxygen, pyruvate enters mitochondria to be oxidized into acetyl-CoA by a process called pyruvate decarboxylation. Acetyl-CoA is then metabolized in the tricarboxylic acid cycle (TCA) or Krebs cycle. Here, acetyl-CoA undergoes a cycle of reactions where some ATP, as well as ETC substrates (such as NADH) are produced. These substrates, by virtue of electron exchange in the ETC, generate an electrochemical gradient at the internal mitochondrial inner membrane that is associated to the production of more ATP as protons move along this gradient. About 30 molecules of ATP are produced in this process. In contrast, in the absence of oxygen (anaerobic respiration or glycolysis respiration), the molecules of pyruvate are synthesized into two molecules of lactate in a process called fermentation. In this metabolic pathway only two molecules of ATP are produced. Anaerobic respiration, also called anaerobic glycolysis, is about 100-times faster than oxidative phosphorylation and therefore is preferred for some immune cells as a quick source of energy, even if oxygen is abundant.
